DQP-1105
Type: synthetic organic

Targets:
1. GluN2B [Grin2b] (allosteric modulator, negative; pIC50 6.9; rat; PMID 21807990)
2. GluN2C [Grin2c] (allosteric modulator, negative; pIC50 8.1; rat; PMID 21807990)
3. GluN2D [Grin2d] (allosteric modulator, negative; pIC50 5.6; rat; PMID 21807990)